phomasetin biosynthetic gene cluster (FunBGCs FBGC00118)

Organism: Pyrenochaetopsis sp. RK10-F058
Core enzymes: PKS-NRPS

Genes, in cluster order
- phm1 (BBC43184.1): polyketide synthase-nonribosomal peptide synthetase Phm1
- phm2 (BBC43185.1): transcription factor Phm2
- phm3 (BBC43186.1): major facilitator superfamily transporter Phm3
- phm4 (BBC43187.1): trans-acting enoylreductase Phm4
- phm5 (BBC43188.1): methyltransferase Phm5
- phm6 (BBC43189.1): transcription factor Phm6
- phm7 (BBC43190.1): Diels-Alderase Phm7

References: PMID 29972614, doi:10.1002/anie.201805050